Transcription factor: MEF2A (myocyte enhancer factor 2A)
Species: Homo sapiens
Database: TRRUST v2
Content: regulatory links found by sentence-based text mining and checked by hand

Activated targets (6):
- JUN (Jun proto-oncogene, AP-1 transcription factor subunit): PMID 12054430, 10403485
- MAPK14 (mitogen-activated protein kinase 14): PMID 18073218
- MAPK7 (mitogen-activated protein kinase 7): PMID 18073218
- MMP10 (matrix metallopeptidase 10): PMID 19935709
- NRF1 (nuclear respiratory factor 1): PMID 18222924
- SLC2A4 (solute carrier family 2 member 4): PMID 14630949, 18198354, 15294043

Repressed targets (1):
- SOST (sclerostin): PMID 17696759

Targets, direction not stated (4):
- COX6A1 (cytochrome c oxidase subunit 6A1): PMID 18222924
- MEF2A (myocyte enhancer factor 2A): PMID 18222924
- PPARGC1A (PPARG coactivator 1 alpha): PMID 18222924
- TNNI3 (troponin I3, cardiac type): PMID 10652194
